Organism: Homo sapiens
Source: ICELLNET, subfamily

Members (22):
- ANXA2, BGN, CXCR4, DCN, DEFB4A, FGA, FGB, FGG, PRG4, RNASE2, RNASET2, S100A8, S100A9, SFTPA1, SFTPA2, TLR2, TLR4, TLR5, TLR6, TLR8, VCAN, ZG16B

Category: TLR